2,5-dichlorohydroquinone + 2 glutathione = chlorohydroquinone + glutathione disulfide + chloride + H(+)
Rhea reaction RHEA:53012

Participants:
- 2,5-dichlorohydroquinone: CHEBI:27545; formula C6H4Cl2O2, charge 0; SMILES Oc1cc(Cl)c(O)cc1Cl
- 2 x glutathione [glutathionate(1−)]: CHEBI:57925; formula C10H16N3O6S, charge -1; SMILES [NH3+][C@@H](CCC(=O)N[C@@H](CS)C(=O)NCC(=O)[O-])C(=O)[O-]
- chlorohydroquinone: CHEBI:27675; formula C6H5ClO2, charge 0; SMILES Oc1ccc(O)c(Cl)c1
- glutathione disulfide [glutathione disulfide(2−)]: CHEBI:58297; formula C20H30N6O12S2, charge -2; SMILES [NH3+][C@@H](CCC(=O)N[C@@H](CSSC[C@H](NC(=O)CC[C@H]([NH3+])C(=O)[O-])C(=O)NCC(=O)[O-])C(=O)NCC(=O)[O-])C(=O)[O-]
- chloride: CHEBI:17996; formula Cl, charge -1; SMILES [Cl-]
- H(+) [hydron]: CHEBI:15378; formula H, charge 1; SMILES [H+]
Reaction SMILES (left to right): OC1=CC(Cl)=C(O)C=C1Cl.[NH3+][C@@H](CCC(=O)N[C@@H](CS)C(=O)NCC(=O)[O-])C(=O)[O-].[NH3+][C@@H](CCC(=O)N[C@@H](CS)C(=O)NCC(=O)[O-])C(=O)[O-]>>OC1=CC(Cl)=C(O)C=C1.[NH3+][C@@H](CCC(=O)N[C@@H](CSSC[C@H](NC(=O)CC[C@H]([NH3+])C(=O)[O-])C(=O)NCC(=O)[O-])C(=O)NCC(=O)[O-])C(=O)[O-].[Cl-].[H+]
Status: approved, chemically balanced.
Cross-references: MetaCyc LIND-RXN; KEGG R05269

Enzymes curated in Swiss-Prot (2 proteins, 2 organisms):
- Sphingobium indicum (strain DSM 16413 / CCM 7287 / MTCC 6362 / UT26 / NBRC 101211 / UT26S) (Sphingobium japonicum): linD, 2,5-dichlorohydroquinone reductive dechlorinase (D4Z909; experimental; PMID:9515900)
- Sphingobium indicum (strain DSM 16412 / CCM 7286 / MTCC 6364 / B90A): linD, 2,5-dichlorohydroquinone reductive dechlorinase (A0A1L5BUX8; by similarity)

Literature: PMID:9515900
